TC2N
Organism: Homo sapiens
Identifier: Q8N9U0
Protein name: Tandem C2 domains nuclear protein

Regulation collected from pathway and interaction resources:
- FOXP3 (Forkhead box protein P3) regulates transcription of TC2N [HTRIdb; PMID 20554955]

Intercellular roles and location: intracellular, transmembrane